FTIDC
Type: synthetic organic

Targets:
- mGlu1 receptor [GRM1] (allosteric modulator, negative; pIC50 8.2; human; PMID 17360958)
- mGlu1 receptor [Grm1] (allosteric modulator, negative; pIC50 8.3; rat; PMID 17360958)